Glycerol degradation via glycerol kinase pathway in Staphylococcus aureus (strain COL)

Class: Polyol metabolism

Sub-pathway: sn-glycerol 3-phosphate from glycerol
Step 1 of 1: Glycerol kinase, gene glpK (SACOL1320), UniProt Q5HGD2, EC 2.7.1.30
  glycerol + ATP = sn-glycerol 3-phosphate + ADP + H(+) [RHEA:21644]
  Regulation: Activated by phosphorylation and inhibited by fructose 1,6-bisphosphate (FBP).
  Function: Key enzyme in the regulation of glycerol uptake and metabolism. Catalyzes the phosphorylation of glycerol to yield sn-glycerol 3-phosphate (By similarity).
  Evidence for the pathway: by sequence model

Sub-pathway: glycerone phosphate from sn-glycerol 3-phosphate (aerobic route)
Step 1 of 1: Aerobic glycerol-3-phosphate dehydrogenase, gene glpD (SACOL1321), UniProt Q5HGD1, EC 1.1.5.3
  a quinone + sn-glycerol 3-phosphate = dihydroxyacetone phosphate + a quinol [RHEA:18977]
  Cofactors: FAD
  Location: Cytoplasm
